Reactions recorded in HMDB (Homo sapiens)

5-(acetyloxy)-4,14-dihydroxy-9-oxo-8,17-dioxatetracyclo[8.7.0.0²,⁷.0¹¹,¹⁶]heptadeca-1(10),2,4,6,11,13,15-heptaen-13-yl acetate = 4,5,14-trihydroxy-9-oxo-8,17-dioxatetracyclo[8.7.0.0²,⁷.0¹¹,¹⁶]heptadeca-1(10),2(7),3,5,11,13,15-heptaen-13-yl acetate
5-(acetyloxy)-4,13-dihydroxy-9-oxo-8,17-dioxatetracyclo[8.7.0.0²,⁷.0¹¹,¹⁶]heptadeca-1(10),2,4,6,11,13,15-heptaen-14-yl acetate = 4,5,13-trihydroxy-9-oxo-8,17-dioxatetracyclo[8.7.0.0²,⁷.0¹¹,¹⁶]heptadeca-1(10),2(7),3,5,11,13,15-heptaen-14-yl acetate
4,13,14-trihydroxy-9-oxo-8,17-dioxatetracyclo[8.7.0.0²,⁷.0¹¹,¹⁶]heptadeca-1(10),2,4,6,11(16),12,14-heptaen-5-yl acetate = 13,14,15-trihydroxy-9-oxo-8,17-dioxatetracyclo[8.7.0.0²,⁷.0¹¹,¹⁶]heptadeca-1(10),2(7),3,5,11,13,15-heptaen-5-yl acetate
5-(acetyloxy)-14,15-dihydroxy-9-oxo-8,17-dioxatetracyclo[8.7.0.0²,⁷.0¹¹,¹⁶]heptadeca-1(10),2(7),3,5,11,13,15-heptaen-13-yl acetate = 5,14,15-trihydroxy-9-oxo-8,17-dioxatetracyclo[8.7.0.0²,⁷.0¹¹,¹⁶]heptadeca-1(10),2(7),3,5,11,13,15-heptaen-13-yl acetate
5-(acetyloxy)-13,15-dihydroxy-9-oxo-8,17-dioxatetracyclo[8.7.0.0²,⁷.0¹¹,¹⁶]heptadeca-1(10),2(7),3,5,11,13,15-heptaen-14-yl acetate = 5,13,15-trihydroxy-9-oxo-8,17-dioxatetracyclo[8.7.0.0²,⁷.0¹¹,¹⁶]heptadeca-1(10),2(7),3,5,11,13,15-heptaen-14-yl acetate
5-(acetyloxy)-6,14-dihydroxy-9-oxo-8,17-dioxatetracyclo[8.7.0.0²,⁷.0¹¹,¹⁶]heptadeca-1(10),2(7),3,5,11,13,15-heptaen-13-yl acetate = 6,13,14-trihydroxy-9-oxo-8,17-dioxatetracyclo[8.7.0.0²,⁷.0¹¹,¹⁶]heptadeca-1(10),2(7),3,5,11(16),12,14-heptaen-5-yl acetate
5-(acetyloxy)-6,14-dihydroxy-9-oxo-8,17-dioxatetracyclo[8.7.0.0²,⁷.0¹¹,¹⁶]heptadeca-1(10),2(7),3,5,11,13,15-heptaen-13-yl acetate = 5,6,14-trihydroxy-9-oxo-8,17-dioxatetracyclo[8.7.0.0²,⁷.0¹¹,¹⁶]heptadeca-1(10),2(7),3,5,11,13,15-heptaen-13-yl acetate
5-(acetyloxy)-6,13-dihydroxy-9-oxo-8,17-dioxatetracyclo[8.7.0.0²,⁷.0¹¹,¹⁶]heptadeca-1(10),2(7),3,5,11,13,15-heptaen-14-yl acetate = 5,6,13-trihydroxy-9-oxo-8,17-dioxatetracyclo[8.7.0.0²,⁷.0¹¹,¹⁶]heptadeca-1(10),2(7),3,5,11,13,15-heptaen-14-yl acetate
6,13,14-trihydroxy-9-oxo-8,17-dioxatetracyclo[8.7.0.0²,⁷.0¹¹,¹⁶]heptadeca-1(10),2(7),3,5,11(16),12,14-heptaen-5-yl acetate = 5,6,13,14-tetrahydroxy-8,17-dioxatetracyclo[8.7.0.0²,⁷.0¹¹,¹⁶]heptadeca-1(10),2(7),3,5,11(16),12,14-heptaen-9-one
5-(acetyloxy)-12,14-dihydroxy-9-oxo-8,17-dioxatetracyclo[8.7.0.0²,⁷.0¹¹,¹⁶]heptadeca-1(10),2(7),3,5,11(16),12,14-heptaen-13-yl acetate = 12,13,14-trihydroxy-9-oxo-8,17-dioxatetracyclo[8.7.0.0²,⁷.0¹¹,¹⁶]heptadeca-1(10),2(7),3,5,11(16),12,14-heptaen-5-yl acetate
5-(acetyloxy)-12,14-dihydroxy-9-oxo-8,17-dioxatetracyclo[8.7.0.0²,⁷.0¹¹,¹⁶]heptadeca-1(10),2(7),3,5,11(16),12,14-heptaen-13-yl acetate = 5,12,14-trihydroxy-9-oxo-8,17-dioxatetracyclo[8.7.0.0²,⁷.0¹¹,¹⁶]heptadeca-1(10),2(7),3,5,11(16),12,14-heptaen-13-yl acetate
5-(acetyloxy)-12,13-dihydroxy-9-oxo-8,17-dioxatetracyclo[8.7.0.0²,⁷.0¹¹,¹⁶]heptadeca-1(10),2(7),3,5,11,13,15-heptaen-14-yl acetate = 5,12,13-trihydroxy-9-oxo-8,17-dioxatetracyclo[8.7.0.0²,⁷.0¹¹,¹⁶]heptadeca-1(10),2(7),3,5,11,13,15-heptaen-14-yl acetate
12,13,14-trihydroxy-9-oxo-8,17-dioxatetracyclo[8.7.0.0²,⁷.0¹¹,¹⁶]heptadeca-1(10),2(7),3,5,11(16),12,14-heptaen-5-yl acetate = 5,12,13,14-tetrahydroxy-8,17-dioxatetracyclo[8.7.0.0²,⁷.0¹¹,¹⁶]heptadeca-1(10),2(7),3,5,11(16),12,14-heptaen-9-one
5-(acetyloxy)-3,14-dihydroxy-9-oxo-8,17-dioxatetracyclo[8.7.0.0²,⁷.0¹¹,¹⁶]heptadeca-1(10),2,4,6,11,13,15-heptaen-13-yl acetate = 3,13,14-trihydroxy-9-oxo-8,17-dioxatetracyclo[8.7.0.0²,⁷.0¹¹,¹⁶]heptadeca-1(10),2,4,6,11(16),12,14-heptaen-5-yl acetate
5-(acetyloxy)-3,14-dihydroxy-9-oxo-8,17-dioxatetracyclo[8.7.0.0²,⁷.0¹¹,¹⁶]heptadeca-1(10),2,4,6,11,13,15-heptaen-13-yl acetate = 3,5,14-trihydroxy-9-oxo-8,17-dioxatetracyclo[8.7.0.0²,⁷.0¹¹,¹⁶]heptadeca-1(10),2,4,6,11,13,15-heptaen-13-yl acetate
5-(acetyloxy)-3,13-dihydroxy-9-oxo-8,17-dioxatetracyclo[8.7.0.0²,⁷.0¹¹,¹⁶]heptadeca-1(10),2,4,6,11,13,15-heptaen-14-yl acetate = 3,5,13-trihydroxy-9-oxo-8,17-dioxatetracyclo[8.7.0.0²,⁷.0¹¹,¹⁶]heptadeca-1(10),2,4,6,11,13,15-heptaen-14-yl acetate
3,13,14-trihydroxy-9-oxo-8,17-dioxatetracyclo[8.7.0.0²,⁷.0¹¹,¹⁶]heptadeca-1(10),2,4,6,11(16),12,14-heptaen-5-yl acetate = 3,5,13,14-tetrahydroxy-8,17-dioxatetracyclo[8.7.0.0²,⁷.0¹¹,¹⁶]heptadeca-1(10),2,4,6,11(16),12,14-heptaen-9-one
5-(acetyloxy)-14-hydroxy-9-oxo-8,17-dioxatetracyclo[8.7.0.0²,⁷.0¹¹,¹⁶]heptadeca-1(10),2(7),3,5,11,13,15-heptaen-13-yl 2-hydroxyacetate = 5,14-dihydroxy-9-oxo-8,17-dioxatetracyclo[8.7.0.0²,⁷.0¹¹,¹⁶]heptadeca-1(10),2(7),3,5,11,13,15-heptaen-13-yl 2-hydroxyacetate
13-(acetyloxy)-14-hydroxy-9-oxo-8,17-dioxatetracyclo[8.7.0.0²,⁷.0¹¹,¹⁶]heptadeca-1(10),2(7),3,5,11,13,15-heptaen-5-yl 2-hydroxyacetate = 13,14-dihydroxy-9-oxo-8,17-dioxatetracyclo[8.7.0.0²,⁷.0¹¹,¹⁶]heptadeca-1(10),2(7),3,5,11(16),12,14-heptaen-5-yl 2-hydroxyacetate
5-(acetyloxy)-13-hydroxy-9-oxo-8,17-dioxatetracyclo[8.7.0.0²,⁷.0¹¹,¹⁶]heptadeca-1(10),2(7),3,5,11,13,15-heptaen-14-yl 2-hydroxyacetate = 5,13-dihydroxy-9-oxo-8,17-dioxatetracyclo[8.7.0.0²,⁷.0¹¹,¹⁶]heptadeca-1(10),2(7),3,5,11,13,15-heptaen-14-yl 2-hydroxyacetate
4,5-dihydroxy-13,14-dimethoxy-8,17-dioxatetracyclo[8.7.0.0²,⁷.0¹¹,¹⁶]heptadeca-1(10),2(7),3,5,11,13,15-heptaen-9-one = 3,4,5-trihydroxy-6-({5-hydroxy-13,14-dimethoxy-9-oxo-8,17-dioxatetracyclo[8.7.0.0²,⁷.0¹¹,¹⁶]heptadeca-1(10),2,4,6,11,13,15-heptaen-4-yl}oxy)oxane-2-carboxylic acid
4,5-dihydroxy-13,14-dimethoxy-8,17-dioxatetracyclo[8.7.0.0²,⁷.0¹¹,¹⁶]heptadeca-1(10),2(7),3,5,11,13,15-heptaen-9-one = 3,4,5-trihydroxy-6-({4-hydroxy-13,14-dimethoxy-9-oxo-8,17-dioxatetracyclo[8.7.0.0²,⁷.0¹¹,¹⁶]heptadeca-1(10),2,4,6,11,13,15-heptaen-5-yl}oxy)oxane-2-carboxylic acid
5,13-dihydroxy-14-methoxy-8,17-dioxatetracyclo[8.7.0.0²,⁷.0¹¹,¹⁶]heptadeca-1(10),2(7),3,5,11,13,15-heptaen-9-one = 3,4,5-trihydroxy-6-({13-hydroxy-14-methoxy-9-oxo-8,17-dioxatetracyclo[8.7.0.0²,⁷.0¹¹,¹⁶]heptadeca-1(10),2(7),3,5,11,13,15-heptaen-5-yl}oxy)oxane-2-carboxylic acid
5,13-dihydroxy-14-methoxy-8,17-dioxatetracyclo[8.7.0.0²,⁷.0¹¹,¹⁶]heptadeca-1(10),2(7),3,5,11,13,15-heptaen-9-one = 3,4,5-trihydroxy-6-({5-hydroxy-14-methoxy-9-oxo-8,17-dioxatetracyclo[8.7.0.0²,⁷.0¹¹,¹⁶]heptadeca-1(10),2(7),3,5,11,13,15-heptaen-13-yl}oxy)oxane-2-carboxylic acid
5,15-dihydroxy-13,14-dimethoxy-8,17-dioxatetracyclo[8.7.0.0²,⁷.0¹¹,¹⁶]heptadeca-1(10),2(7),3,5,11,13,15-heptaen-9-one = 3,4,5-trihydroxy-6-({5-hydroxy-13,14-dimethoxy-9-oxo-8,17-dioxatetracyclo[8.7.0.0²,⁷.0¹¹,¹⁶]heptadeca-1(10),2(7),3,5,11,13,15-heptaen-15-yl}oxy)oxane-2-carboxylic acid
5,15-dihydroxy-13,14-dimethoxy-8,17-dioxatetracyclo[8.7.0.0²,⁷.0¹¹,¹⁶]heptadeca-1(10),2(7),3,5,11,13,15-heptaen-9-one = 3,4,5-trihydroxy-6-({15-hydroxy-13,14-dimethoxy-9-oxo-8,17-dioxatetracyclo[8.7.0.0²,⁷.0¹¹,¹⁶]heptadeca-1(10),2(7),3,5,11,13,15-heptaen-5-yl}oxy)oxane-2-carboxylic acid
5,6-dihydroxy-13,14-dimethoxy-8,17-dioxatetracyclo[8.7.0.0²,⁷.0¹¹,¹⁶]heptadeca-1(10),2(7),3,5,11,13,15-heptaen-9-one = 3,4,5-trihydroxy-6-({5-hydroxy-13,14-dimethoxy-9-oxo-8,17-dioxatetracyclo[8.7.0.0²,⁷.0¹¹,¹⁶]heptadeca-1(10),2(7),3,5,11,13,15-heptaen-6-yl}oxy)oxane-2-carboxylic acid
5,6-dihydroxy-13,14-dimethoxy-8,17-dioxatetracyclo[8.7.0.0²,⁷.0¹¹,¹⁶]heptadeca-1(10),2(7),3,5,11,13,15-heptaen-9-one = 3,4,5-trihydroxy-6-({6-hydroxy-13,14-dimethoxy-9-oxo-8,17-dioxatetracyclo[8.7.0.0²,⁷.0¹¹,¹⁶]heptadeca-1(10),2(7),3,5,11,13,15-heptaen-5-yl}oxy)oxane-2-carboxylic acid
5,12-dihydroxy-13,14-dimethoxy-8,17-dioxatetracyclo[8.7.0.0²,⁷.0¹¹,¹⁶]heptadeca-1(10),2(7),3,5,11,13,15-heptaen-9-one = 3,4,5-trihydroxy-6-({5-hydroxy-13,14-dimethoxy-9-oxo-8,17-dioxatetracyclo[8.7.0.0²,⁷.0¹¹,¹⁶]heptadeca-1(10),2(7),3,5,11,13,15-heptaen-12-yl}oxy)oxane-2-carboxylic acid
5,12-dihydroxy-13,14-dimethoxy-8,17-dioxatetracyclo[8.7.0.0²,⁷.0¹¹,¹⁶]heptadeca-1(10),2(7),3,5,11,13,15-heptaen-9-one = 3,4,5-trihydroxy-6-({12-hydroxy-13,14-dimethoxy-9-oxo-8,17-dioxatetracyclo[8.7.0.0²,⁷.0¹¹,¹⁶]heptadeca-1(10),2(7),3,5,11,13,15-heptaen-5-yl}oxy)oxane-2-carboxylic acid
3,5-dihydroxy-13,14-dimethoxy-8,17-dioxatetracyclo[8.7.0.0²,⁷.0¹¹,¹⁶]heptadeca-1(10),2,4,6,11,13,15-heptaen-9-one = 3,4,5-trihydroxy-6-({5-hydroxy-13,14-dimethoxy-9-oxo-8,17-dioxatetracyclo[8.7.0.0²,⁷.0¹¹,¹⁶]heptadeca-1(10),2(7),3,5,11,13,15-heptaen-3-yl}oxy)oxane-2-carboxylic acid
3,5-dihydroxy-13,14-dimethoxy-8,17-dioxatetracyclo[8.7.0.0²,⁷.0¹¹,¹⁶]heptadeca-1(10),2,4,6,11,13,15-heptaen-9-one = 3,4,5-trihydroxy-6-({3-hydroxy-13,14-dimethoxy-9-oxo-8,17-dioxatetracyclo[8.7.0.0²,⁷.0¹¹,¹⁶]heptadeca-1(10),2,4,6,11,13,15-heptaen-5-yl}oxy)oxane-2-carboxylic acid
4,5,14-trihydroxy-13-methoxy-8,17-dioxatetracyclo[8.7.0.0²,⁷.0¹¹,¹⁶]heptadeca-1(10),2(7),3,5,11,13,15-heptaen-9-one = 6-({5,14-dihydroxy-13-methoxy-9-oxo-8,17-dioxatetracyclo[8.7.0.0²,⁷.0¹¹,¹⁶]heptadeca-1(10),2,4,6,11,13,15-heptaen-4-yl}oxy)-3,4,5-trihydroxyoxane-2-carboxylic acid
4,5,14-trihydroxy-13-methoxy-8,17-dioxatetracyclo[8.7.0.0²,⁷.0¹¹,¹⁶]heptadeca-1(10),2(7),3,5,11,13,15-heptaen-9-one = 6-({4,14-dihydroxy-13-methoxy-9-oxo-8,17-dioxatetracyclo[8.7.0.0²,⁷.0¹¹,¹⁶]heptadeca-1(10),2,4,6,11,13,15-heptaen-5-yl}oxy)-3,4,5-trihydroxyoxane-2-carboxylic acid
4,5,14-trihydroxy-13-methoxy-8,17-dioxatetracyclo[8.7.0.0²,⁷.0¹¹,¹⁶]heptadeca-1(10),2(7),3,5,11,13,15-heptaen-9-one = 6-({4,5-dihydroxy-13-methoxy-9-oxo-8,17-dioxatetracyclo[8.7.0.0²,⁷.0¹¹,¹⁶]heptadeca-1(10),2(7),3,5,11,13,15-heptaen-14-yl}oxy)-3,4,5-trihydroxyoxane-2-carboxylic acid
5,13,14-trihydroxy-8,17-dioxatetracyclo[8.7.0.0²,⁷.0¹¹,¹⁶]heptadeca-1(10),2(7),3,5,11(16),12,14-heptaen-9-one = 6-({13,14-dihydroxy-9-oxo-8,17-dioxatetracyclo[8.7.0.0²,⁷.0¹¹,¹⁶]heptadeca-1(10),2(7),3,5,11(16),12,14-heptaen-5-yl}oxy)-3,4,5-trihydroxyoxane-2-carboxylic acid
5,13,14-trihydroxy-8,17-dioxatetracyclo[8.7.0.0²,⁷.0¹¹,¹⁶]heptadeca-1(10),2(7),3,5,11(16),12,14-heptaen-9-one = 6-({5,13-dihydroxy-9-oxo-8,17-dioxatetracyclo[8.7.0.0²,⁷.0¹¹,¹⁶]heptadeca-1(10),2(7),3,5,11,13,15-heptaen-14-yl}oxy)-3,4,5-trihydroxyoxane-2-carboxylic acid
5,13,14-trihydroxy-8,17-dioxatetracyclo[8.7.0.0²,⁷.0¹¹,¹⁶]heptadeca-1(10),2(7),3,5,11(16),12,14-heptaen-9-one = 6-({5,14-dihydroxy-9-oxo-8,17-dioxatetracyclo[8.7.0.0²,⁷.0¹¹,¹⁶]heptadeca-1(10),2(7),3,5,11,13,15-heptaen-13-yl}oxy)-3,4,5-trihydroxyoxane-2-carboxylic acid
5,14,15-trihydroxy-13-methoxy-8,17-dioxatetracyclo[8.7.0.0²,⁷.0¹¹,¹⁶]heptadeca-1(10),2(7),3,5,11,13,15-heptaen-9-one = 6-({5,14-dihydroxy-13-methoxy-9-oxo-8,17-dioxatetracyclo[8.7.0.0²,⁷.0¹¹,¹⁶]heptadeca-1(10),2(7),3,5,11,13,15-heptaen-15-yl}oxy)-3,4,5-trihydroxyoxane-2-carboxylic acid
5,14,15-trihydroxy-13-methoxy-8,17-dioxatetracyclo[8.7.0.0²,⁷.0¹¹,¹⁶]heptadeca-1(10),2(7),3,5,11,13,15-heptaen-9-one = 6-({14,15-dihydroxy-13-methoxy-9-oxo-8,17-dioxatetracyclo[8.7.0.0²,⁷.0¹¹,¹⁶]heptadeca-1(10),2(7),3,5,11,13,15-heptaen-5-yl}oxy)-3,4,5-trihydroxyoxane-2-carboxylic acid
5,14,15-trihydroxy-13-methoxy-8,17-dioxatetracyclo[8.7.0.0²,⁷.0¹¹,¹⁶]heptadeca-1(10),2(7),3,5,11,13,15-heptaen-9-one = 6-({5,15-dihydroxy-13-methoxy-9-oxo-8,17-dioxatetracyclo[8.7.0.0²,⁷.0¹¹,¹⁶]heptadeca-1(10),2(7),3,5,11,13,15-heptaen-14-yl}oxy)-3,4,5-trihydroxyoxane-2-carboxylic acid
5,6,14-trihydroxy-13-methoxy-8,17-dioxatetracyclo[8.7.0.0²,⁷.0¹¹,¹⁶]heptadeca-1(10),2(7),3,5,11,13,15-heptaen-9-one = 6-({5,14-dihydroxy-13-methoxy-9-oxo-8,17-dioxatetracyclo[8.7.0.0²,⁷.0¹¹,¹⁶]heptadeca-1(10),2(7),3,5,11,13,15-heptaen-6-yl}oxy)-3,4,5-trihydroxyoxane-2-carboxylic acid
5,6,14-trihydroxy-13-methoxy-8,17-dioxatetracyclo[8.7.0.0²,⁷.0¹¹,¹⁶]heptadeca-1(10),2(7),3,5,11,13,15-heptaen-9-one = 6-({6,14-dihydroxy-13-methoxy-9-oxo-8,17-dioxatetracyclo[8.7.0.0²,⁷.0¹¹,¹⁶]heptadeca-1(10),2(7),3,5,11,13,15-heptaen-5-yl}oxy)-3,4,5-trihydroxyoxane-2-carboxylic acid
5,6,14-trihydroxy-13-methoxy-8,17-dioxatetracyclo[8.7.0.0²,⁷.0¹¹,¹⁶]heptadeca-1(10),2(7),3,5,11,13,15-heptaen-9-one = 6-({5,6-dihydroxy-13-methoxy-9-oxo-8,17-dioxatetracyclo[8.7.0.0²,⁷.0¹¹,¹⁶]heptadeca-1(10),2(7),3,5,11,13,15-heptaen-14-yl}oxy)-3,4,5-trihydroxyoxane-2-carboxylic acid
5,12,14-trihydroxy-13-methoxy-8,17-dioxatetracyclo[8.7.0.0²,⁷.0¹¹,¹⁶]heptadeca-1(10),2(7),3,5,11(16),12,14-heptaen-9-one = 6-({5,14-dihydroxy-13-methoxy-9-oxo-8,17-dioxatetracyclo[8.7.0.0²,⁷.0¹¹,¹⁶]heptadeca-1(10),2(7),3,5,11(16),12,14-heptaen-12-yl}oxy)-3,4,5-trihydroxyoxane-2-carboxylic acid
5,12,14-trihydroxy-13-methoxy-8,17-dioxatetracyclo[8.7.0.0²,⁷.0¹¹,¹⁶]heptadeca-1(10),2(7),3,5,11(16),12,14-heptaen-9-one = 6-({12,14-dihydroxy-13-methoxy-9-oxo-8,17-dioxatetracyclo[8.7.0.0²,⁷.0¹¹,¹⁶]heptadeca-1(10),2(7),3,5,11(16),12,14-heptaen-5-yl}oxy)-3,4,5-trihydroxyoxane-2-carboxylic acid
5,12,14-trihydroxy-13-methoxy-8,17-dioxatetracyclo[8.7.0.0²,⁷.0¹¹,¹⁶]heptadeca-1(10),2(7),3,5,11(16),12,14-heptaen-9-one = 6-({5,12-dihydroxy-13-methoxy-9-oxo-8,17-dioxatetracyclo[8.7.0.0²,⁷.0¹¹,¹⁶]heptadeca-1(10),2(7),3,5,11,13,15-heptaen-14-yl}oxy)-3,4,5-trihydroxyoxane-2-carboxylic acid
3,5,14-trihydroxy-13-methoxy-8,17-dioxatetracyclo[8.7.0.0²,⁷.0¹¹,¹⁶]heptadeca-1(10),2,4,6,11,13,15-heptaen-9-one = 6-({5,14-dihydroxy-13-methoxy-9-oxo-8,17-dioxatetracyclo[8.7.0.0²,⁷.0¹¹,¹⁶]heptadeca-1(10),2(7),3,5,11,13,15-heptaen-3-yl}oxy)-3,4,5-trihydroxyoxane-2-carboxylic acid
3,5,14-trihydroxy-13-methoxy-8,17-dioxatetracyclo[8.7.0.0²,⁷.0¹¹,¹⁶]heptadeca-1(10),2,4,6,11,13,15-heptaen-9-one = 6-({3,14-dihydroxy-13-methoxy-9-oxo-8,17-dioxatetracyclo[8.7.0.0²,⁷.0¹¹,¹⁶]heptadeca-1(10),2,4,6,11,13,15-heptaen-5-yl}oxy)-3,4,5-trihydroxyoxane-2-carboxylic acid
3,5,14-trihydroxy-13-methoxy-8,17-dioxatetracyclo[8.7.0.0²,⁷.0¹¹,¹⁶]heptadeca-1(10),2,4,6,11,13,15-heptaen-9-one = 6-({3,5-dihydroxy-13-methoxy-9-oxo-8,17-dioxatetracyclo[8.7.0.0²,⁷.0¹¹,¹⁶]heptadeca-1(10),2,4,6,11,13,15-heptaen-14-yl}oxy)-3,4,5-trihydroxyoxane-2-carboxylic acid
5,6,14-trimethoxy-8,17-dioxatetracyclo[8.7.0.0²,⁷.0¹¹,¹⁶]heptadeca-2,4,6,11(16),12,14-hexaen-4-ol = 3,4,5-trihydroxy-6-({5,6,14-trimethoxy-8,17-dioxatetracyclo[8.7.0.0²,⁷.0¹¹,¹⁶]heptadeca-2,4,6,11(16),12,14-hexaen-4-yl}oxy)oxane-2-carboxylic acid
5,6,14-trimethoxy-8,17-dioxatetracyclo[8.7.0.0²,⁷.0¹¹,¹⁶]heptadeca-2(7),3,5,11,13,15-hexaen-13-ol = 3,4,5-trihydroxy-6-({5,6,14-trimethoxy-8,17-dioxatetracyclo[8.7.0.0²,⁷.0¹¹,¹⁶]heptadeca-2(7),3,5,11,13,15-hexaen-13-yl}oxy)oxane-2-carboxylic acid
5,6-dimethoxy-8,17-dioxatetracyclo[8.7.0.0²,⁷.0¹¹,¹⁶]heptadeca-2(7),3,5,11(16),12,14-hexaen-14-ol = 6-({5,6-dimethoxy-8,17-dioxatetracyclo[8.7.0.0²,⁷.0¹¹,¹⁶]heptadeca-2(7),3,5,11(16),12,14-hexaen-14-yl}oxy)-3,4,5-trihydroxyoxane-2-carboxylic acid
5,6,14-trimethoxy-8,17-dioxatetracyclo[8.7.0.0²,⁷.0¹¹,¹⁶]heptadeca-2(7),3,5,11(16),12,14-hexaen-15-ol = 3,4,5-trihydroxy-6-({5,6,14-trimethoxy-8,17-dioxatetracyclo[8.7.0.0²,⁷.0¹¹,¹⁶]heptadeca-2(7),3,5,11(16),12,14-hexaen-15-yl}oxy)oxane-2-carboxylic acid
5,6,14-trimethoxy-8,17-dioxatetracyclo[8.7.0.0²,⁷.0¹¹,¹⁶]heptadeca-2(7),3,5,11,13,15-hexaen-12-ol = 3,4,5-trihydroxy-6-({5,6,14-trimethoxy-8,17-dioxatetracyclo[8.7.0.0²,⁷.0¹¹,¹⁶]heptadeca-2(7),3,5,11(16),12,14-hexaen-12-yl}oxy)oxane-2-carboxylic acid
5-hydroxy-7-methoxy-6-[3,4,5-trihydroxy-6-(hydroxymethyl)oxan-2-yl]-2-(2,4,5-trihydroxyphenyl)-4H-chromen-4-one = 6-(4,5-dihydroxy-2-{5-hydroxy-7-methoxy-4-oxo-6-[3,4,5-trihydroxy-6-(hydroxymethyl)oxan-2-yl]-4H-chromen-2-yl}phenoxy)-3,4,5-trihydroxyoxane-2-carboxylic acid
5-hydroxy-7-methoxy-6-[3,4,5-trihydroxy-6-(hydroxymethyl)oxan-2-yl]-2-(2,4,5-trihydroxyphenyl)-4H-chromen-4-one = 3,4,5-trihydroxy-6-({7-methoxy-4-oxo-6-[3,4,5-trihydroxy-6-(hydroxymethyl)oxan-2-yl]-2-(2,4,5-trihydroxyphenyl)-4H-chromen-5-yl}oxy)oxane-2-carboxylic acid
5-hydroxy-7-methoxy-6-[3,4,5-trihydroxy-6-(hydroxymethyl)oxan-2-yl]-2-(2,4,5-trihydroxyphenyl)-4H-chromen-4-one = 6-(2,5-dihydroxy-4-{5-hydroxy-7-methoxy-4-oxo-6-[3,4,5-trihydroxy-6-(hydroxymethyl)oxan-2-yl]-4H-chromen-2-yl}phenoxy)-3,4,5-trihydroxyoxane-2-carboxylic acid
5-hydroxy-7-methoxy-6-[3,4,5-trihydroxy-6-(hydroxymethyl)oxan-2-yl]-2-(2,4,5-trihydroxyphenyl)-4H-chromen-4-one = 6-(2,4-dihydroxy-5-{5-hydroxy-7-methoxy-4-oxo-6-[3,4,5-trihydroxy-6-(hydroxymethyl)oxan-2-yl]-4H-chromen-2-yl}phenoxy)-3,4,5-trihydroxyoxane-2-carboxylic acid
5-hydroxy-7-methoxy-6-[3,4,5-trihydroxy-6-(hydroxymethyl)oxan-2-yl]-2-(2,4,5-trihydroxyphenyl)-4H-chromen-4-one = ({3,4,5-trihydroxy-6-[5-hydroxy-7-methoxy-4-oxo-2-(2,4,5-trihydroxyphenyl)-4H-chromen-6-yl]oxan-2-yl}methoxy)sulfonic acid